MNXR166247: isoflavone 3'-hydroxylase

Reaction: reduced [NADPH--hemoprotein reductase] (MNXM1090405) + formononetin (MNXM1232) + O2 (MNXM735438) = oxidized [NADPH--hemoprotein reductase] (MNXM1090406) + calycosin (MNXM1815) + H2O (WATER)
Not balanced or not checked.
EC numbers: 1.14.14.88 (isoflavone 3'-hydroxylase)

The same reaction in each source database:
- Rhea 22960: formononetin + reduced [NADPH--hemoprotein reductase] + O2 = calycosin + oxidized [NADPH--hemoprotein reductase] + H2O + H(+)
